Pathway figure: Human Disorders Affecting the Selenocysteine Incorporation Pathway Cause Systemic Selenoprotein Deficiency
Paper: Human Disorders Affecting the Selenocysteine Incorporation Pathway Cause Systemic Selenoprotein Deficiency. Erik Schoenmakers, et al. Antioxid Redox Signal.  September 1, 2020;33(7):481-497. PMC7409586, F3
Text mining of the figure suggests these Homo sapiens genes: GC, SELE, MCM5

Caption: Genomic and structural organization of Sec-tRNA[Ser]Sec showing the position of human mutation. (A) The primary structure of human Sec-tRNA[Ser]Sec is shown in a cloverleaf model, with the location of C65G TRU-TCA1–1 mutation identified in the patient indicated (circled red). The acceptor stem constitutes paired 5′ and 3′ terminal bases, with the D arm, the anticodon arm, the variable arm, and the TψC arm depicted. Mammalian Sec-tRNA[Ser]Sec undergoes post-transcriptional modification at positions 34 (mcm5U or mcm5Um), 37 (i6A), 55 (ψ), and 58 (m1A). (B) Schematic of the TRU-TCA1-1 gene showing the coding region (black boxes) and regulatory elements (gray boxes) (), with the location of C65G mutation identified in the patient. (C) The two Sec-tRNA[Ser]Sec isoforms, containing either mcm5U or mcm5Um modifications of the uracil at position 34 in the anticodon arm, differ from each other by a single methyl group on the 2′-O-ribosyl moiety. This reaction is catalyzed by an unknown methylase, and abundance of the mcm5Um isoform increases with selenium concentration (). (D) Crystal structure showing catalytic and non-catalytic dimers of the SEPSECS tetramer bound to tRNA[Ser]Sec (), with the position of the C65 nucleotide indicated. Other nucleotides in tRNA[Ser]Sec (cyan) and amino acids in SEPSECS (yellow) involved in RNA–protein interaction are also highlighted, as are the nucleotides (red) toward the position of Sec and the pyridoxal-5-phosphate substrate (green) within the catalytic domain. (E) A close-up of the structure around C65, showing H-bonds (dashed green lines) formed between C64 and the C64–C65 backbone with residues (E37 and K38) situated in helix 1 (H1) of the non-catalytic dimer of SEPSECS. mcm5U, 5-methoxycarbonyl-methyluridine; mcm5Um, 5-methoxycarbonylmethyl-2′-O-methyluridine. Color images are available online.
